RIPK1: innate immunity interactions
Curated in InnateDB. Organism: Homo sapiens.

- TNFRSF1A physically associates with RIPK1 (physical association). coimmunoprecipitation, monocyte, histiocytic lymphoma cell, PMID 23815148